EC 4.1.1.33, diphosphomevalonate decarboxylase (SABIO-RK enzyme)
Other names: ATP:(R)-5-diphosphomevalonate carboxy-lyase (adding ATP; isopentenyl-diphosphate-forming); pyrophosphomevalonate decarboxylase; mevalonate-5-pyrophosphate decarboxylase; pyrophosphomevalonic acid decarboxylase; 5-pyrophosphomevalonate decarboxylase; mevalonate 5-diphosphate decarboxylase; ATP:(R)-5-diphosphomevalonate carboxy-lyase (dehydrating)
Class: Lyases > Carbon-carbon lyases > carboxy-lyases

Reactions measured:
- ATP + (R)-5-Diphosphomevalonate <-> ADP + Phosphate + CO2 + Isopentenyl diphosphate
- Trinitrophenyl-ATP + Diphosphomevalonate decarboxylase <-> Trinitrophenyl-ATP-Diphosphomevalonate decarboxylase complex